Trim71: innate immunity interactions
Curated in InnateDB. Organism: Mus musculus.

Eed interacts with Trim71 (physical association). coimmunoprecipitation, stem cell, embryo, PMID 24457600; affinity chromatography technology, PMID 24457600
Stat4 interacts with Trim71 (transcriptional regulation; Trim71 dna). chromatin immunoprecipitation array, CD4-positive helper T cell, PMID 19710469